Organism: Mus musculus (Mouse)

Member: Alpha-methylacyl-CoA racemase, gene Amacr, UniProt O09174, EC 5.1.99.4
  a (2S)-2-methylacyl-CoA <=> a (2R)-2-methylacyl-CoA [RHEA:12657]
  (25R)-3alpha,7alpha,12alpha-trihydroxy-5beta-cholestan-26-oyl-CoA <=> (25S)-3alpha,7alpha,12alpha-trihydroxy-5beta-cholestan-26-oyl-CoA [RHEA:40455]
  (2R,6)-dimethylheptanoyl-CoA => (2S,6)-dimethylheptanoyl-CoA [RHEA:46732]
  (2R)-pristanoyl-CoA => (2S)-pristanoyl-CoA [RHEA:40447]
  Location: Peroxisome. Mitochondrion
Member: Sterol 26-hydroxylase, mitochondrial, gene Cyp27a1, UniProt Q9DBG1, EC 1.14.15.15
  5beta-cholestane-3alpha,7alpha,12alpha-triol + 6 reduced [adrenodoxin] + 3 O2 + 5 H(+) => (25R)-3alpha,7alpha,12alpha-trihydroxy-5beta-cholestan-26-oate + 6 oxidized [adrenodoxin] + 4 H2O [RHEA:34631]
  cholestanol + 2 reduced [adrenodoxin] + O2 + 2 H(+) => (25R)-26-hydroxycholestanol + 2 oxidized [adrenodoxin] + H2O [RHEA:53812]
  (25R)-3beta-hydroxycholest-5-en-7-one-26-al + 2 reduced [adrenodoxin] + O2 + H(+) => (25R)-3beta-hydroxycholest-5-en-7-one-26-oate + 2 oxidized [adrenodoxin] + H2O [RHEA:47380]
  (25R)-3beta,26-dihydroxycholest-5-en-7-one + 2 reduced [adrenodoxin] + O2 + 2 H(+) => (25R)-3beta-hydroxycholest-5-en-7-one-26-al + 2 oxidized [adrenodoxin] + 2 H2O [RHEA:47376]
  7-oxocholesterol + 2 reduced [adrenodoxin] + O2 + 2 H(+) => (25R)-3beta,26-dihydroxycholest-5-en-7-one + 2 oxidized [adrenodoxin] + H2O [RHEA:47344] PMID:30340023
  calciol + 2 reduced [adrenodoxin] + O2 + 2 H(+) => calcidiol + 2 oxidized [adrenodoxin] + H2O [RHEA:46588]
  (25R)-5beta-cholestane-3alpha,7alpha,12alpha,26-tetrol + 2 reduced [adrenodoxin] + O2 + 2 H(+) => (25R)-3alpha,7alpha,12alpha-trihydroxy-5beta-cholestan-26-al + 2 oxidized [adrenodoxin] + 2 H2O [RHEA:40231]
  2 reduced [adrenodoxin] + cholesterol + O2 + 2 H(+) => (25R)-cholest-5-ene-3beta,26-diol + 2 oxidized [adrenodoxin] + H2O [RHEA:46400]
  (25R)-3beta,4beta-dihydroxycholest-5-en-26-al + 2 reduced [adrenodoxin] + O2 + H(+) => (25R)-3beta,4beta-dihydroxycholest-5-en-26-oate + 2 oxidized [adrenodoxin] + H2O [RHEA:46436]
  (25R)-4beta,26-dihydroxycholesterol + 2 reduced [adrenodoxin] + O2 + 2 H(+) => (25R)-3beta,4beta-dihydroxycholest-5-en-26-al + 2 oxidized [adrenodoxin] + 2 H2O [RHEA:46432]
  4beta-hydroxycholesterol + 2 reduced [adrenodoxin] + O2 + 2 H(+) => (25R)-4beta,26-dihydroxycholesterol + 2 oxidized [adrenodoxin] + H2O [RHEA:46428]
  (25R)-3beta-hydroxy-5-cholesten-26-al + 2 reduced [adrenodoxin] + O2 + H(+) => (25R)-3beta-hydroxy-5-cholestenoate + 2 oxidized [adrenodoxin] + H2O [RHEA:45236]
  (25R)-cholest-5-ene-3beta,26-diol + 2 reduced [adrenodoxin] + O2 + 2 H(+) => (25R)-3beta-hydroxy-5-cholesten-26-al + 2 oxidized [adrenodoxin] + 2 H2O [RHEA:46092]
  (25R)-3alpha,7alpha,12alpha-trihydroxy-5beta-cholestan-26-al + 2 reduced [adrenodoxin] + O2 + H(+) => (25R)-3alpha,7alpha,12alpha-trihydroxy-5beta-cholestan-26-oate + 2 oxidized [adrenodoxin] + H2O [RHEA:34627]
  5beta-cholestane-3alpha,7alpha,12alpha-triol + 2 reduced [adrenodoxin] + O2 + 2 H(+) => (25R)-5beta-cholestane-3alpha,7alpha,12alpha,26-tetrol + 2 oxidized [adrenodoxin] + H2O [RHEA:14373]
  Cofactors: heme
  Location: Mitochondrion inner membrane; Peripheral membrane protein
  Function: Cytochrome P450 monooxygenase that catalyzes regio- and stereospecific hydroxylation of cholesterol and its derivatives (PubMed:30340023). Hydroxylates (with R stereochemistry) the terminal methyl group of cholesterol side-chain in a three step reaction to yield at first a C26 alcohol, then a C26 aldehyde and finally a C26 acid (By similarity). Regulates cholesterol homeostasis by catalyzing the conversion of excess cholesterol to bile acids via both the 'neutral' (classic) and the 'acid' (alternative) pathways (By similarity). May also regulate cholesterol homeostasis via generation of active oxysterols, which act as ligands for NR1H2 and NR1H3 nuclear receptors, modulating the transcription of genes involved in lipid metabolism (By similarity). Catalyzes the conversion of 7-ketocholesterol (7-oxocholesterol) into 7-keto,27-hydroxycholesterol, a precursor of 7-keto,27-hydroxycholesterol, an active oxysterol that activates smoothened (SMO) and the smoothened signaling pathway (PubMed:30340023). Plays a role in cholestanol metabolism in the cerebellum (PubMed:28190002). Similarly to cholesterol, hydroxylates cholestanol and may facilitate sterol diffusion through the blood-brain barrier to the systemic circulation for further degradation (By similarity). Also hydroxylates retinal 7-ketocholesterol, a noxious oxysterol with pro-inflammatory and pro-apoptotic effects, and may play a role in its elimination from the retinal pigment epithelium (By similarity). May play a redundant role in vitamin D biosynthesis (By similarity). Catalyzes 25-hydroxylation of vitamin D3 that is required for its conversion to a functionally active form (By similarity).
  Evidence for the pathway: by similarity
Member: 24-hydroxycholesterol 7-alpha-hydroxylase, gene Cyp39a1, UniProt Q9JKJ9, EC 1.14.14.26
  (24S)-hydroxycholesterol + reduced [NADPH--hemoprotein reductase] + O2 = (24S)-7alpha-dihydroxycholesterol + oxidized [NADPH--hemoprotein reductase] + H2O + H(+) [RHEA:46124] PMID:10748047
  Cofactors: heme
  Location: Endoplasmic reticulum membrane; Multi-pass membrane protein. Microsome membrane; Multi-pass membrane protein
  Evidence for the pathway: by similarity
Member: Cytochrome P450 7A1, gene Cyp7a1, UniProt Q64505, EC 1.14.14.26, 1.14.14.23
  cholesterol + reduced [NADPH--hemoprotein reductase] + O2 => 7alpha-hydroxycholesterol + oxidized [NADPH--hemoprotein reductase] + H2O + H(+) [RHEA:21812]
  4beta-hydroxycholesterol + reduced [NADPH--hemoprotein reductase] + O2 => 4beta,7alpha-dihydroxycholesterol + oxidized [NADPH--hemoprotein reductase] + H2O + H(+) [RHEA:46120]
  lathosterol + reduced [NADPH--hemoprotein reductase] + O2 => 7alpha,8alpha-epoxy-5alpha-cholestan-3beta-ol + oxidized [NADPH--hemoprotein reductase] + H2O + H(+) [RHEA:53256]
  lathosterol + reduced [NADPH--hemoprotein reductase] + O2 => 5alpha-cholestan-7-oxo-3beta-ol + oxidized [NADPH--hemoprotein reductase] + H2O + H(+) [RHEA:53252]
  7-dehydrocholesterol + reduced [NADPH--hemoprotein reductase] + O2 => 7-oxocholesterol + oxidized [NADPH--hemoprotein reductase] + H2O + H(+) [RHEA:53248]
  (24S)-hydroxycholesterol + reduced [NADPH--hemoprotein reductase] + O2 => (24S)-7alpha-dihydroxycholesterol + oxidized [NADPH--hemoprotein reductase] + H2O + H(+) [RHEA:46124]
  (24R)-hydroxycholesterol + reduced [NADPH--hemoprotein reductase] + O2 => (24R)-7alpha-dihydroxycholesterol + oxidized [NADPH--hemoprotein reductase] + H2O + H(+) [RHEA:16093]
  Cofactors: heme
  Location: Endoplasmic reticulum membrane; Single-pass membrane protein. Microsome membrane; Single-pass membrane protein
  Evidence for the pathway: experimental (PMID:14522988)
Member: Cytochrome P450 7B1, gene Cyp7b1, UniProt Q60991, EC 1.14.14.26, 1.14.14.29
  25-hydroxycholesterol + reduced [NADPH--hemoprotein reductase] + O2 => 7alpha,25-dihydroxycholesterol + oxidized [NADPH--hemoprotein reductase] + H2O + H(+) [RHEA:24308] PMID:10748047, PMID:11067870, PMID:9144166, PMID:9295351
  (25R)-cholest-5-ene-3beta,26-diol + reduced [NADPH--hemoprotein reductase] + O2 => (25R)-cholest-5-en-3beta,7alpha,26-triol + oxidized [NADPH--hemoprotein reductase] + H2O + H(+) [RHEA:19041] PMID:10748047, PMID:11067870, PMID:9295351
  (24S)-hydroxycholesterol + reduced [NADPH--hemoprotein reductase] + O2 => (24S)-7alpha-dihydroxycholesterol + oxidized [NADPH--hemoprotein reductase] + H2O + H(+) [RHEA:46124] PMID:11067870
  (24S)-25-epoxycholesterol + reduced [NADPH--hemoprotein reductase] + O2 => (24S,25)-epoxy-7alpha-hydroxycholesterol + oxidized [NADPH--hemoprotein reductase] + H2O + H(+) [RHEA:46464] PMID:10748047
  (22R)-hydroxycholesterol + reduced [NADPH--hemoprotein reductase] + O2 => (22R,7alpha)-dihydroxycholesterol + oxidized [NADPH--hemoprotein reductase] + H2O + H(+) [RHEA:46460] PMID:10748047
  androst-5-en-3beta,17beta-diol + reduced [NADPH--hemoprotein reductase] + O2 => androst-5-en-3beta,7alpha,17beta-triol + oxidized [NADPH--hemoprotein reductase] + H2O + H(+) [RHEA:46204]
  5alpha-androstane-3beta,17beta-diol + reduced [NADPH--hemoprotein reductase] + O2 => 5alpha-androstane-3beta,6alpha,17beta-triol + oxidized [NADPH--hemoprotein reductase] + H2O + H(+) [RHEA:46200]
  3beta-hydroxyandrost-5-en-17-one + reduced [NADPH--hemoprotein reductase] + O2 => 3beta,7alpha-dihydroxyandrost-5-en-17-one + oxidized [NADPH--hemoprotein reductase] + H2O + H(+) [RHEA:46192] PMID:9144166
  3beta-hydroxy-5alpha-androstan-17-one + reduced [NADPH--hemoprotein reductase] + O2 => 3beta,7alpha-dihydroxy-5alpha-androstan-17-one + oxidized [NADPH--hemoprotein reductase] + H2O + H(+) [RHEA:43896]
  pregnenolone + reduced [NADPH--hemoprotein reductase] + O2 => 7alpha-hydroxypregnenolone + oxidized [NADPH--hemoprotein reductase] + H2O + H(+) [RHEA:46196] PMID:9144166
  Cofactors: heme
  Regulation: Inhibited by drugs voriconazole and metyrapone.
  Location: Endoplasmic reticulum membrane; Multi-pass membrane protein. Microsome membrane; Multi-pass membrane protein
  Function: A cytochrome P450 monooxygenase involved in the metabolism of endogenous oxysterols and steroid hormones, including neurosteroids (PubMed:10748047, PubMed:11067870, PubMed:9144166, PubMed:9295351). Mechanistically, uses molecular oxygen inserting one oxygen atom into a substrate, and reducing the second into a water molecule, with two electrons provided by NADPH via cytochrome P450 reductase (CPR; NADPH-ferrihemoprotein reductase). Catalyzes the hydroxylation of carbon hydrogen bonds of steroids with a preference for 7-alpha position. Usually metabolizes steroids carrying a hydroxy group at position 3, functioning as a 3-hydroxy steroid 7-alpha hydroxylase (PubMed:10748047, PubMed:11067870, PubMed:9144166, PubMed:9295351). Hydroxylates oxysterols, including 25-hydroxycholesterol and (25R)-cholest-5-ene-3beta,26-diol toward 7-alpha hydroxy derivatives, which may be transported to the liver and converted to bile acids (PubMed:10748047, PubMed:11067870, PubMed:9144166, PubMed:9295351). Via its product 7-alpha,25-dihydroxycholesterol, a ligand for the chemotactic G protein-coupled receptor GPR183/EBI2, regulates B cell migration in germinal centers of lymphoid organs, thus guiding efficient maturation of plasma B cells and overall antigen-specific humoral immune response (PubMed:22999953). 7-alpha hydroxylates neurosteroids, including 3beta-hydroxyandrost-5-en-17-one (dehydroepiandrosterone) and pregnenolone, both involved in hippocampus-associated memory and learning (PubMed:9144166). Metabolizes androstanoids toward 6- or 7-alpha hydroxy derivatives (By similarity).
  Evidence for the pathway: experimental (PMID:10748047, PMID:11067870, PMID:9144166, PMID:9295351)
Member: 7-alpha-hydroxycholest-4-en-3-one 12-alpha-hydroxylase, gene Cyp8b1, UniProt O88962, EC 1.14.14.139
  7alpha-hydroxycholest-4-en-3-one + reduced [NADPH--hemoprotein reductase] + O2 => 7alpha,12alpha-dihydroxycholest-4-en-3-one + oxidized [NADPH--hemoprotein reductase] + H2O + H(+) [RHEA:46752]
  5beta-cholestane-3alpha,7alpha-diol + reduced [NADPH--hemoprotein reductase] + O2 => 5beta-cholestane-3alpha,7alpha,12alpha-triol + oxidized [NADPH--hemoprotein reductase] + H2O + H(+) [RHEA:15261]
  (25R)-3alpha,7alpha-dihydroxy-5beta-cholestan-26-oate + reduced [NADPH--hemoprotein reductase] + O2 => (25R)-3alpha,7alpha,12alpha-trihydroxy-5beta-cholestan-26-oate + oxidized [NADPH--hemoprotein reductase] + H2O + H(+) [RHEA:82331]
  chenodeoxycholate + reduced [NADPH--hemoprotein reductase] + O2 => cholate + oxidized [NADPH--hemoprotein reductase] + H2O + H(+) [RHEA:65700]
  Cofactors: heme
  Location: Endoplasmic reticulum membrane; Single-pass membrane protein. Microsome membrane; Single-pass membrane protein
  Function: Sterol 12-alpha-hydroxylase involved in primary bile acid biosynthesis by catalyzing the 12alpha-hydroxylation of key intermediates including 7alpha-hydroxycholest-4-en-3-one, 3alpha,7alpha-dihydroxy-5beta-cholestan-26-oate and chenodeoxycholate along the classic pathway (By similarity). May also hydroxylate 5beta-cholestane-3alpha,7alpha-diol. Functions as a monooxygenase, inserting one atom of molecular oxygen into substrates while reducing the second to water, using electrons supplied by NADPH via cytochrome P450 reductase (CPR) (By similarity). Controls biliary balance of cholic acid and chenodeoxycholic acid, thereby regulating intestinal absorption of dietary lipids (PubMed:12393855, PubMed:28377401).
  Evidence for the pathway: experimental (PMID:12393855, PMID:28377401)
Member: 3-hydroxyacyl-CoA dehydrogenase type-2, gene Hsd17b10, UniProt O08756, EC 1.1.1.35, 1.1.1.62, 1.1.1.239, 1.1.1.178, 1.1.1.53, 1.1.1.159
  a (3S)-3-hydroxyacyl-CoA + NAD(+) <=> a 3-oxoacyl-CoA + NADH + H(+) [RHEA:22432]
  (2S,3S)-3-hydroxy-2-methylbutanoyl-CoA + NAD(+) => 2-methyl-3-oxobutanoyl-CoA + NADH + H(+) [RHEA:13281]
  testosterone + NAD(+) => androst-4-ene-3,17-dione + NADH + H(+) [RHEA:14929]
  17beta-hydroxy-5alpha-androstan-3-one + NADH + H(+) => 5alpha-androstane-3alpha,17beta-diol + NAD(+) [RHEA:42004]
  17beta-estradiol + NAD(+) => estrone + NADH + H(+) [RHEA:24612]
  cholate + NAD(+) => 3alpha,12alpha-dihydroxy-7-oxo-5beta-cholanate + NADH + H(+) [RHEA:19409]
  (3S)-3-hydroxybutanoyl-CoA + NAD(+) <=> acetoacetyl-CoA + NADH + H(+) [RHEA:30799]
  (3S)-hydroxyoctanoyl-CoA + NAD(+) <=> 3-oxooctanoyl-CoA + NADH + H(+) [RHEA:31195]
  (3S)-hydroxyhexadecanoyl-CoA + NAD(+) <=> 3-oxohexadecanoyl-CoA + NADH + H(+) [RHEA:31159]
  17beta-hydroxy-5alpha-androstan-3-one + NAD(+) => 5alpha-androstan-3,17-dione + NADH + H(+) [RHEA:41992]
  5alpha-pregnan-20beta-ol-3-one + NAD(+) => 5alpha-pregnane-3,20-dione + NADH + H(+) [RHEA:42008]
  3alpha-hydroxy-5alpha-pregnan-20-one + NAD(+) => 5alpha-pregnane-3,20-dione + NADH + H(+) [RHEA:41980]
  cortisone + NAD(+) => 17alpha-hydroxypregn-4-en-3,11,20-trione-21-al + NADH + H(+) [RHEA:42016]
  11-dehydrocorticosterone + NAD(+) => pregn-4-ene-3,11,20,21-tetraone + NADH + H(+) [RHEA:42020]
  cortisol + NAD(+) => 11beta,17alpha-dihydroxypregn-4-ene-3,20,21-trione + NADH + H(+) [RHEA:42012]
  chenodeoxycholate + NAD(+) => 7-oxolithocholate + NADH + H(+) [RHEA:42036]
  ursodeoxycholate + NAD(+) => 7-oxolithocholate + NADH + H(+) [RHEA:42028]
  3beta,7beta-dihydroxy-5beta-cholan-24-oate + NAD(+) => 3beta-hydroxy-7-oxo-5beta-cholan-24-oate + NADH + H(+) [RHEA:42024]
  Location: Mitochondrion. Mitochondrion matrix, mitochondrion nucleoid
  Function: Mitochondrial dehydrogenase involved in pathways of fatty acid, branched-chain amino acid and steroid metabolism (By similarity). Acts as (S)-3-hydroxyacyl-CoA dehydrogenase in mitochondrial fatty acid beta-oxidation, a major degradation pathway of fatty acids. Catalyzes the third step in the beta-oxidation cycle, namely the reversible conversion of (S)-3-hydroxyacyl-CoA to 3-ketoacyl-CoA. Preferentially accepts straight medium- and short-chain acyl-CoA substrates with highest efficiency for (3S)-hydroxybutanoyl-CoA (By similarity). Acts as 3-hydroxy-2-methylbutyryl-CoA dehydrogenase in branched-chain amino acid catabolic pathway. Catalyzes the oxidation of 3-hydroxy-2-methylbutanoyl-CoA into 2-methyl-3-oxobutanoyl-CoA, a step in isoleucine degradation pathway (By similarity). Has hydroxysteroid dehydrogenase activity toward steroid hormones and bile acids. Catalyzes the oxidation of 3alpha-, 17beta-, 20beta- and 21-hydroxysteroids and 7alpha- and 7beta-hydroxy bile acids. Oxidizes allopregnanolone/brexanolone at the 3alpha-hydroxyl group, which is known to be critical for the activation of gamma-aminobutyric acid receptors (GABAARs) chloride channel. Has phospholipase C-like activity toward cardiolipin and its oxidized species (By similarity). Likely oxidizes the 2'-hydroxyl in the head group of cardiolipin to form a ketone intermediate that undergoes nucleophilic attack by water and fragments into diacylglycerol, dihydroxyacetone and orthophosphate. Has higher affinity for cardiolipin with oxidized fatty acids and may degrade these species during the oxidative stress response to protect cells from apoptosis (By similarity). By interacting with intracellular amyloid-beta, it may contribute to the neuronal dysfunction associated with Alzheimer disease (AD) (By similarity). Essential for structural and functional integrity of mitochondria (PubMed:20077426).
  Function: In addition to mitochondrial dehydrogenase activity, moonlights as a component of mitochondrial ribonuclease P, a complex that cleaves tRNA molecules in their 5'-ends. Together with TRMT10C/MRPP1, forms a subcomplex of the mitochondrial ribonuclease P, named MRPP1-MRPP2 subcomplex, which displays functions that are independent of the ribonuclease P activity. The MRPP1-MRPP2 subcomplex catalyzes the formation of N(1)-methylguanine and N(1)-methyladenine at position 9 (m1G9 and m1A9, respectively) in tRNAs; HSD17B10/MRPP2 acting as a non-catalytic subunit. The MRPP1-MRPP2 subcomplex also acts as a tRNA maturation platform: following 5'-end cleavage by the mitochondrial ribonuclease P complex, the MRPP1-MRPP2 subcomplex enhances the efficiency of 3'-processing catalyzed by ELAC2, retains the tRNA product after ELAC2 processing and presents the nascent tRNA to the mitochondrial CCA tRNA nucleotidyltransferase TRNT1 enzyme. Associates with mitochondrial DNA complexes at the nucleoids to initiate RNA processing and ribosome assembly.
  Evidence for the pathway: by similarity

Pathway: bile acid biosynthesis (lipid metabolism) in Mus musculus (Mouse).
